COL16A1 (collagen, type XVI, alpha 1)
Signalling relations curated in SPIKE. Organism: Homo sapiens.

Interacts with: COL4A1 [PMID 18804107]; GFAP [PMID 18804107]